Ortholog: alcohol oxidase
KEGG ortholog K17066
Symbol: MOX
EC: 1.1.3.13

Reactions catalysed
* Methanol + Oxygen <=> Formaldehyde + Hydrogen peroxide (R00608)

Pathways
* Methane metabolism (map00680)
* Metabolic pathways (map01100)
* Microbial metabolism in diverse environments (map01120)
* Carbon metabolism (map01200)

Functional classification
* Enzymes > 1. Oxidoreductases > 1.1  Acting on the CH-OH group of donors > 1.1.3  With oxygen as acceptor > 1.1.3.13  alcohol oxidase

Cross-references
* GO: 0047639

References
* van der Klei IJ et al. Biosynthesis and assembly of alcohol oxidase, a peroxisomal matrix protein in methylotrophic yeasts: a review. Yeast 7:195-209 (1991) PMID:1882546
* Ledeboer AM et al. Molecular cloning and characterization of a gene coding for methanol oxidase in Hansenula polymorpha. Nucleic Acids Res 13:3063-82 (1985) PMID:2582370
* Waterham HR et al. Peroxisomal targeting, import, and assembly of alcohol oxidase in Pichia pastoris. J Cell Biol 139:1419-31 (1997) PMID:9396748
